Regulon: Glycine regulon
Species: Corynebacterium jeikeium K411
Database: RegPrecise 3
Biological process: Glycine metabolism
Effector: Glycine
Regulator family: RF00504
Regulog: Glycine - Corynebacteriaceae
Regulator type: RNA regulatory element
Size: 3 genes in 1 operons
Method: comparative genomics reconstruction; positions are relative to the first gene's start codon

Regulated operons:
- gcvP-gcvT-gcvH. Element: TAGCTGTGGTGGGAG... at -255 (score 35.3); GAGGCAACTCTGGAA... at -158 (score 50.5). Genes: gcvP (jk0209): Glycine dehydrogenase [decarboxylating] (glycine cleavage system P protein) (EC 1.4.4.2); gcvT (jk0210): Aminomethyltransferase (glycine cleavage system T protein) (EC 2.1.2.10); gcvH (jk0211): Glycine cleavage system H protein.
